Ortholog: serine decarboxylase
KEGG ortholog K25193
Symbol: SDC
EC: 4.1.1.-

## Reactions catalysed
- L-Serine <=> Ethanolamine + CO2 (R12757)

## Pathways
- Glycerophospholipid metabolism (map00564)

## Genes in model organisms
- Arabidopsis thaliana (thale cress): EMB1075
- Oryza sativa japonica (Japanese rice): 107276219, 107280579, 136355329, OsJ_30471

## Cross-references
- GO: 0102705

## References
- Yunus IS et al. The importance of SERINE DECARBOXYLASE1 (SDC1) and ethanolamine biosynthesis during embryogenesis of Arabidopsis thaliana. Plant J 88:559-569 (2016) PMID:27436233
